Pathway figure: Type I IFN plays an integral role in macrophage regulation of Mmp28 following stimulation with PAMP
Paper: Matrix metalloproteinase 28 is regulated by TRIF- and type I IFN-dependent signaling in macrophages. Matthew E. Long, et al. Innate Immun. 2018 Aug;24(6):357-365. PMC6545921, Figure 5
Automatic matches of the figure's words to Homo sapiens gene names (unchecked): CD14, MMP28, CCL4, CXCL10, JAK1, TIRAP, TYK2, STAT1, STAT2, IRF7, TLR3, TLR4, MYD88

Caption: Type I IFN plays an integral role in macrophage regulation of Mmp28 following stimulation with PAMP. Macrophage Mmp28 expression occurs following stimulation with LPS following a TLR4-TRIF-IFNAR1 dependent pathway that occurs independently of TLR2. In addition, poly(I:C) stimulation of macrophage Mmp28 occurs by a TRIF-IFNAR1-dependent pathway. Macrophages derived from Mmp28−/− mice have increased Ccl2, Ccl4, Cxcl10, and Il6 compared with wild type macrophages following poly(I:C) stimulation.
